MNXR166296: reaction in the MetaNetX namespace

Reaction: GTP (MNXM1103553) + ATP (MNXM3) = diphosphate (MNXM11) + pppGp(2'-5')A (MNXM728636)
Mass and charge balanced.
Compounds:
- GTP (MNXM1103553; chebi:37565), C10H12N5O14P3, charge -4, SMILES NC1=NC2=C(N=CN2[C@@H]2O[C@H](COP(=O)([O-])OP(=O)([O-])OP(=O)([O-])[O-])[C@@H](O)[C@H]2O)C(=O)N1
- ATP (MNXM3; chebi:30616), C10H12N5O13P3, charge -4, SMILES NC1=NC=NC2=C1N=CN2[C@@H]1O[C@H](COP(=O)([O-])OP(=O)([O-])OP(=O)([O-])[O-])[C@@H](O)[C@H]1O
- diphosphate (MNXM11; chebi:33019), HO7P2, charge -3, SMILES [H]OP(=O)([O-])OP(=O)([O-])[O-]
- pppGp(2'-5')A (MNXM728636; chebi:78318), C20H23N10O20P4, charge -5, SMILES NC1=NC2=C(N=CN2[C@@H]2O[C@H](COP(=O)([O-])OP(=O)([O-])OP(=O)([O-])[O-])[C@@H](O)[C@H]2OP(=O)([O-])OC[C@H]2O[C@@H](N3C=NC4=C(N)N=CN=C43)[C@H](O)[C@@H]2O)C(=O)N1

The same reaction in each source database:
- Rhea 23748: GTP + ATP = pppGp(2'-5')A + diphosphate
